Pathway figure: EnhAP1-OIS1 regulation of OIS
Paper: Functional CRISPR screen identifies AP1-associated enhancer regulating FOXF1 to modulate oncogene-induced senescence. Ruiqi Han, et al. Genome Biol. 2018;19:118. PMC6097335, F5
Possible Homo sapiens genes, matched automatically to the figure's text: FOXF1, FOS, JUND, FOSL1, FOSB, KRAS, FOSL2, SERPINF2, HRAS, JUNB, NRAS, JUN

Caption: Model of EnhAP1-OIS1 regulation of OIS. a In normal BJ fibroblast cells, hyper-activation of RAS induces MAPK signaling cascade, including AP-1 TFs. Activated AP-1 TFs control different cellular functions, including cell proliferation and apoptosis. AP1 is recruited, among other enhancers, to EnhAP1-OIS1 and stimulates its activity. This, in turn, promotes the expression of the target gene FOXF1, diverting oncogenic signals into the pre-senescent pathway. b Mutagenesis of the AP-1 binding site in EnhAP1-OIS1 abrogates its enhancer activity and thus leads to decreased expression of FOXF1. This results in compromised induction of OIS and thus cells continue uncontrolled cell proliferation []
